zealexin biosynthesis

Source: MetaCyc pathway diagram

Identifier: PWY-6888

Processes:
1. (2E,6E)-farnesyl diphosphate => (S)-β-bisabolene + diphosphate
   catalysed by: santalene synthase; γ-humulene synthase; δ-selinene synthase; sesquiterpene synthase; (S)-β-macrocarpene synthase
2. (S)-β-bisabolene => (S)-β-macrocarpene
   catalysed by: (S)-β-macrocarpene synthase
3. O2 + (S)-β-macrocarpene + NADPH + H+ => [4-(5,5-dimethylcyclohex-1-en-1-yl)-cyclohex-1-en-1-yl] methanol + H2O + NADP+
4. NADPH + [4-(5,5-dimethylcyclohex-1-en-1-yl)-cyclohex-1-en-1-yl] methanol + H+ + O2 => NADP+ + 4-(5,5-dimethylcyclohex-1-en-1-yl)cyclohex-1-ene-1-carbaldehyde + 2 H2O
5. O2 + NADPH + 4-(5,5-dimethylcyclohex-1-en-1-yl)cyclohex-1-ene-1-carbaldehyde => NADP+ + zealexin A1 + H2O
6. zealexin A1 => zealexin A3
7. zealexin A1 + A => zealexin B1 + A(H2)
8. zealexin A1 => zealexin A2
